MNXR108066: [acetyl-CoA carboxylase] phosphate phosphohydrolase

Reaction: 2 H(+) (MNXM1) + [Acetyl-CoA carboxylase] (MNXM571) + phosphate (MNXM9) = [Acetyl-CoA carboxylase] phosphate (MNXM92056) + H2O (WATER)
Mass and charge balanced.
EC numbers: 3.1.3.44 ([acetyl-CoA carboxylase]-phosphatase)

The same reaction in each source database:
- KEGG R03273 ([acetyl-CoA carboxylase] phosphate phosphohydrolase): [Acetyl-CoA carboxylase] phosphate + H2O <=> [Acetyl-CoA carboxylase] + Orthophosphate
- ModelSEED rxn06356 ([Acetyl-CoA carboxylase] phosphate phosphohydrolase; R03273; [acetyl-CoA carboxylase]-phosphatase; [acetyl-CoA:carbon-dioxide ligase (ADP-forming)]-phosphate phosphohydrolase): H2O + [Acetyl-CoA carboxylase] phosphate = Phosphate + [Acetyl-CoA carboxylase]
